Organism: Thermoplasma volcanium (strain ATCC 51530 / DSM 4299 / JCM 9571 / NBRC 15438 / GSS1)

Member: Mevalonate 3,5-bisphosphate decarboxylase, gene TV0427, UniProt Q97BM8, EC 4.1.1.110
  (R)-3,5-bisphosphomevalonate + H(+) = isopentenyl phosphate + CO2 + phosphate [RHEA:56500] PMID:28004831
  Evidence for the pathway: curator inference (PMID:28004831)

Pathway: isopentenyl diphosphate biosynthesis via mevalonate pathway (isoprenoid biosynthesis) in Thermoplasma volcanium (strain ATCC 51530 / DSM 4299 / JCM 9571 / NBRC 15438 / GSS1).
